Organism: Ovis aries (Sheep)

Member: 11-beta-hydroxysteroid dehydrogenase type 2, gene HSD11B2, UniProt P50168, EC 1.1.1.-
  an 11beta-hydroxysteroid + NAD(+) => an 11-oxosteroid + NADH + H(+) [RHEA:53116] PMID:7929304
  corticosterone + NAD(+) => 11-dehydrocorticosterone + NADH + H(+) [RHEA:42204] PMID:7929304
  cortisol + NAD(+) => cortisone + NADH + H(+) [RHEA:50208] PMID:7929304
  11beta,17beta-dihydroxyandrost-4-ene-3-one + NAD(+) => 17beta-hydroxyandrost-4-ene-3,11-dione + NADH + H(+) [RHEA:69368]
  11beta-hydroxyandrost-4-ene-3,17-dione + NAD(+) => androst-4-ene-3,11,17-trione + NADH + H(+) [RHEA:69408]
  7-oxocholesterol + NADPH + H(+) => 7beta-hydroxycholesterol + NADP(+) [RHEA:68656]
  Regulation: Inhibited by glycyrrhetinic acid, carbenoloxone, 11-alpha-OH-progesterone and 11-beta-OH-progesterone.
  Location: Microsome. Endoplasmic reticulum
  Evidence for the pathway: curator inference

Pathway: Steroid metabolism in Ovis aries (Sheep).
